Organism: Homo sapiens
Source: CORUM
Cell line: in vitro
Purification: cross-linking study; gst pull down
Reference: PMID 19416721

Subunits (2):
- TNFSF11 (TNF superfamily member 11): Tumor necrosis factor ligand superfamily member 11; 3 copies
- TNFRSF11A (TNF receptor superfamily member 11a): Tumor necrosis factor receptor superfamily member 11A; 3 copies

Complex: TNFRSF11A-TNFSF11 complex
The ligand RANKL (TNFSF11) is expressed by osteoblasts, whereas the receptor RANK (TNFRSF11a) is expressed on osteoclast precursors. Both are essential for the differentiation, activation, and survival of osteoclasts and play also a role in the immune system (PMID: 22664871). RANKL assembles into a homotrimer in either membrane-bound or soluble form (PMID: 22664871) and forms a heterohexameric complex with one receptor molecule bound along each of the three clefts formed by neighboring monomers of the ligand homotrimer (PMID: 20483727). RANK-RANKL interaction induces the terminal differentiation of osteoclast cell precursors into osteoclasts, thus increasing bone breakdown (PMID: 16215261).
Synonyms: RANK-RANKL complex
Functions: tumor necrosis factor receptor superfamily complex; tumor necrosis factor receptor activity; tumor necrosis factor-mediated signaling pathway; positive regulation of osteoclast differentiation; regulation of bone remodeling
Disease: Overexpressed sTNFSF11 can cause excessive bone resorption that induces osteoporosis (PMID: 22543469).
Drugs: TNFSF11 (RANKL) exists as a membrane-bound form (mTNFSF11) and a soluble form (sTNFSF11) that is cleaved from mTNFSF11. The main reason for side effects during treatment with antibodies such as denosumab is that mTNFSF11 functions also as immune enhancer and sTNFSF11 is overexpressed in disease status. Hence, a therapeutical agent targeting TNFSF11 interaction with the receptor must be selective to sTNFSF11 without interfering mTNFSF11 (PMID: 36097003). Denosumab, an antibody directed against the ligand TNFSF11 (RANKL), inhibits osteoclastic-medicated bone resorption by binding to RANKL and preventing the interaction with the receptor TNFRSF11A (RANK) (PMID: 19239825). Denosumab inhibits not only osteoclast activity (PMID: 24692050) but also bone tumours (PMID: 29023215). However, denosumab cannot distinguish between mTNFSF11 and sTNFSF11 which leads to severe side effects (PMID: 36097003).
